WEE1 (WEE1 G2 checkpoint kinase)
Homo sapiens, PhosphoSitePlus kinase-substrate dataset

Notation: residue and position, then seven residues on each side, with modifiable residues in lower case

Substrates (4):
- CDK2 (cyclin dependent kinase 2): Y15 EkIGEGtyGVVykAR in Pkinase (in vitro)
- ERG (ETS transcription factor ERG): Y183 FQRLtPSyNADILLS in SAM_PNT (in vivo and in vitro)
- HSP90AA1 (heat shock protein 90 alpha family class A member 1): Y38 SLIINtFySNkEIFL (in vitro)
- CDK1 (cyclin dependent kinase 1): Y15 EkIGEGtyGVVykGR in Pkinase (in vivo and in vitro)
